propylamine + NAD(+) + H2O = propanal + NH4(+) + NADH + H(+)
Rhea reaction RHEA:76839

Left side:
- propylamine [propan-1-aminium]: CHEBI:566825; formula C3H10N, charge 1; SMILES CCC[NH3+]
- NAD(+) [NAD(1−)]: CHEBI:57540; formula C21H26N7O14P2, charge -1; SMILES NC(=O)c1ccc[n+]([C@@H]2O[C@H](COP(=O)([O-])OP(=O)([O-])OC[C@H]3O[C@@H](n4cnc5c(N)ncnc54)[C@H](O)[C@@H]3O)[C@@H](O)[C@H]2O)c1
- H2O [water]: CHEBI:15377; formula H2O, charge 0; SMILES O
Right side:
- propanal: CHEBI:17153; formula C3H6O, charge 0; SMILES CCC=O
- NH4(+) [ammonium]: CHEBI:28938; formula H4N, charge 1; SMILES [NH4+]
- NADH [NADH(2−)]: CHEBI:57945; formula C21H27N7O14P2, charge -2; SMILES NC(=O)C1=CN([C@@H]2O[C@H](COP(=O)([O-])OP(=O)([O-])OC[C@H]3O[C@@H](n4cnc5c(N)ncnc54)[C@H](O)[C@@H]3O)[C@@H](O)[C@H]2O)C=CC1
- H(+) [hydron]: CHEBI:15378; formula H, charge 1; SMILES [H+]
Reaction SMILES (left to right): CCC[NH3+].NC(=O)C1=CC=C[N+]([C@@H]2O[C@H](COP(=O)([O-])OP(=O)([O-])OC[C@H]3O[C@@H](N4C=NC5=C4N=CN=C5N)[C@H](O)[C@@H]3O)[C@@H](O)[C@H]2O)=C1.[H]O[H]>>[H]C(=O)CC.[H][N+]([H])([H])[H].NC(=O)C1=CN([C@@H]2O[C@H](COP(=O)([O-])OP(=O)([O-])OC[C@H]3O[C@@H](N4C=NC5=C4N=CN=C5N)[C@H](O)[C@@H]3O)[C@@H](O)[C@H]2O)C=CC1.[H+]
Status: approved, chemically balanced.
Comment: Published in: Itoh, N., Yachi, C. and Kudome, T. Determining a novel NAD+-dependent amine dehydrogenase with a broad substrate range from Streptomyces virginiae IFO 12827: purification and characterization. Journal of Molecular Catalysis B: Enzymatic 10 (2000) 281–290. DOI:10.1016/S1381-1177(00)00111-9

Enzymes curated in Swiss-Prot (1 proteins, 1 organisms):
- Streptomyces virginiae (Streptomyces cinnamonensis): ADK75_29445, Amine dehydrogenase (A0A0L8M630; experimental)
